Relations of Homo sapiens SNORD59A in Comparative Toxicogenomics Database, through Pathway Commons

SNORD59A is affected by 17beta-estradiol [PMID 26248216]; Lactic Acid [PMID 30851411]; Resveratrol [PMID 26667767]; bisphenol A [PMID 26248216]; cisplatin [PMID 27392435]; leflunomide [PMID 28988120]; lipopolysaccharide [PMID 26667767]; versicolorin A [PMID 32106047].